NAD(+) biosynthesis in Staphylococcus aureus (strain bovine RF122 / ET3-1)

Class: Cofactor biosynthesis

Sub-pathway: deamido-NAD(+) from nicotinate D-ribonucleotide
Step 1 of 1: Probable nicotinate-nucleotide adenylyltransferase, gene nadD (SAB1466c), UniProt Q2YT34, EC 2.7.7.18
  nicotinate beta-D-ribonucleotide + ATP + H(+) = deamido-NAD(+) + diphosphate [RHEA:22860]
  Evidence for the pathway: by sequence model

Sub-pathway: NAD(+) from deamido-NAD(+) (ammonia route)
Step 1 of 1: NH(3)-dependent NAD(+) synthetase, gene nadE (SAB1849c), UniProt Q2YU60, EC 6.3.1.5
  deamido-NAD(+) + NH4(+) + ATP = AMP + diphosphate + NAD(+) + H(+) [RHEA:21188]
  Function: Catalyzes the ATP-dependent amidation of deamido-NAD to form NAD. Uses ammonia as a nitrogen source.
  Evidence for the pathway: by sequence model
